Type: synthetic organic, approved drug

Targets:
1. Progesterone receptor [PGR] (agonist, partial agonist; pEC50 7.0; human; PMID 18243712)
2. Progesterone receptor [PGR] (antagonist, selective; pIC50 9.7; human; PMID 18243712)

Ligand: ulipristal acetate